TIRAP (Homo sapiens): relations recorded in Comparative Toxicogenomics Database

TIRAP is affected by (-)-demecolcine [PMID 23649840]; Copper [PMID 30911355]; Vincristine [PMID 23649840]; acrylamide [PMID 32763439]; benzo[a]pyrene [PMID 27901495]; benzo[e]pyrene [PMID 30157460]; butanal [PMID 26079696]; cadmium dichloride [PMID 33129824]; ceric oxide [PMID 24821434]; chelator [PMID 30911355]; dicrotophos [PMID 28302478]; dimethyl sulfoxide [PMID 24834073]; formaldehyde [PMID 27664576]; iron dichloride [PMID 35984750]; kojic acid [PMID 16595896]; methapyrilene [PMID 30157460]; pentanal [PMID 26079696]; sunitinib [PMID 31533062]; valproic acid [PMID 28001369].